MNXR149047: Acetyl-CoA:S-substituted L-cysteine N-acetyltransferase

Reaction: acetyl-CoA (MNXM1104266) + R-S-Alanine (MNXM726965) = CoA (MNXM727276) + Mercapturic acid (MNXM737354)
Not balanced or not checked.
Compounds:
- acetyl-CoA (MNXM1104266; chebi:57288), C23H34N7O17P3S, charge -4, SMILES CC(=O)SCCNC(=O)CCNC(=O)[C@H](O)C(C)(C)COP(=O)([O-])OP(=O)([O-])OC[C@H]1O[C@@H](N2C=NC3=C2N=CN=C3N)[C@H](O)[C@@H]1OP(=O)([O-])[O-]
- R-S-Alanine (MNXM726965; seedM:cpd12344), C3H6NO2S*, charge 0, SMILES [*]SC[C@H]([NH3+])C(=O)[O-]
- CoA (MNXM727276; chebi:57287), C21H32N7O16P3S, charge -4, SMILES CC(C)(COP(=O)([O-])OP(=O)([O-])OC[C@H]1O[C@@H](N2C=NC3=C2N=CN=C3N)[C@H](O)[C@@H]1OP(=O)([O-])[O-])[C@@H](O)C(=O)NCCC(=O)NCCS
- Mercapturic acid (MNXM737354; seedM:cpd12526), C5H7NO3S*, charge -1, SMILES [*]SC[C@H](NC(C)=O)C(=O)[O-]
EC numbers: 2.3.1.80 (cysteine-S-conjugate N-acetyltransferase)

The same reaction in each source database:
- ModelSEED rxn06626 (Acetyl-CoA:S-substituted L-cysteine N-acetyltransferase; R04950): Acetyl-CoA + R-S-Alanine = CoA + H+ + Mercapturic acid
